RHEA:68892: 3-methoxybenzoate + NADPH + ATP + H(+) = 3-methoxybenzaldehyde + AMP + diphosphate + NADP(+)

Left side:
- 3-methoxybenzoate: CHEBI:180538; formula C8H7O3, charge -1; SMILES COc1cccc(C(=O)[O-])c1
- NADPH [NADPH(4−)]: CHEBI:57783; formula C21H26N7O17P3, charge -4; SMILES NC(=O)C1=CN([C@@H]2O[C@H](COP(=O)([O-])OP(=O)([O-])OC[C@H]3O[C@@H](n4cnc5c(N)ncnc54)[C@H](OP(=O)([O-])[O-])[C@@H]3O)[C@@H](O)[C@H]2O)C=CC1
- ATP [ATP(4−)]: CHEBI:30616; formula C10H12N5O13P3, charge -4; SMILES Nc1ncnc2c1ncn2[C@@H]1O[C@H](COP(=O)([O-])OP(=O)([O-])OP(=O)([O-])[O-])[C@@H](O)[C@H]1O
- H(+) [hydron]: CHEBI:15378; formula H, charge 1; SMILES [H+]
Right side:
- 3-methoxybenzaldehyde: CHEBI:136805; formula C8H8O2, charge 0; SMILES COc1cccc(C=O)c1
- AMP [adenosine 5'-monophosphate(2−)]: CHEBI:456215; formula C10H12N5O7P, charge -2; SMILES Nc1ncnc2c1ncn2[C@@H]1O[C@H](COP(=O)([O-])[O-])[C@@H](O)[C@H]1O
- diphosphate [diphosphate(3−)]: CHEBI:33019; formula HO7P2, charge -3; SMILES O=P([O-])([O-])OP(=O)([O-])O
- NADP(+) [NADP(3−)]: CHEBI:58349; formula C21H25N7O17P3, charge -3; SMILES NC(=O)c1ccc[n+]([C@@H]2O[C@H](COP(=O)([O-])OP(=O)([O-])OC[C@H]3O[C@@H](n4cnc5c(N)ncnc54)[C@H](OP(=O)([O-])[O-])[C@@H]3O)[C@@H](O)[C@H]2O)c1
Reaction SMILES (left to right): COC1=CC(C(=O)[O-])=CC=C1.NC1=NC=NC2=C1N=CN2[C@@H]1O[C@H](COP(=O)([O-])OP(=O)([O-])OP(=O)([O-])[O-])[C@@H](O)[C@H]1O.NC(=O)C1=CN([C@@H]2O[C@H](COP(=O)([O-])OP(=O)([O-])OC[C@H]3O[C@@H](N4C=NC5=C4N=CN=C5N)[C@H](OP(=O)([O-])[O-])[C@@H]3O)[C@@H](O)[C@H]2O)C=CC1.[H+]>>[H]C(=O)C1=CC=CC(OC)=C1.NC1=NC=NC2=C1N=CN2[C@@H]1O[C@H](COP(=O)([O-])[O-])[C@@H](O)[C@H]1O.O=P([O-])([O-])OP(=O)([O-])O.NC(=O)C1=CC=C[N+]([C@@H]2O[C@H](COP(=O)([O-])OP(=O)([O-])OC[C@H]3O[C@@H](N4C=NC5=C4N=CN=C5N)[C@H](OP(=O)([O-])[O-])[C@@H]3O)[C@@H](O)[C@H]2O)=C1
Status: approved, chemically balanced.
Gene Ontology function: GO:0047683 aryl-aldehyde dehydrogenase (NADP+) activity
Specific form of: an aromatic aldehyde + AMP + diphosphate + NADP(+) = an aromatic carboxylate + NADPH + ATP + H(+) (RHEA:19229)

Enzymes curated in Swiss-Prot (1 proteins, 1 organisms):
- Neurospora crassa (strain ATCC 24698 / 74-OR23-1A / CBS 708.71 / DSM 1257 / FGSC 987): NCU05000, Carboxylic acid reductase (Q7RW48; physiological direction left-to-right; experimental; PMID:27917101)

Literature: PMID:27917101
